RASAL1 (RAS protein activator like 1 (GAP1 like))
Signalling relations curated in SPIKE. Organism: Homo sapiens.

Member of: RASGAPs (family)